betulin
Danio rerio, Comparative Toxicogenomics Database, MeSH C002503

Effects on cell and tissue processes:
- 2-(2-(4-(4-nitrobenzyloxy)phenyl)ethyl)isothiourea methanesulfonate inhibits the reaction [[betulin affects calcium ion import] which results in decreased import of Calcium], in Testis (PMID 33722738)
- betulin affects calcium ion import, in Testis (PMID 33722738)
- [betulin affects calcium ion import] which results in decreased import of Calcium, in Testis (PMID 33722738)
- [Nifedipine co-treated with Flunarizine] inhibits the reaction [[betulin affects calcium ion import] which results in decreased import of Calcium], in Testis (PMID 33722738)
- betulin affects glucose import, in Testis (PMID 33722738)
- [betulin affects glucose import] which results in increased import of Glucose, in Testis (PMID 33722738)
- betulin affects glutathione metabolic process, in Testis (PMID 33722738)
- [betulin affects glutathione metabolic process] which results in increased abundance of Glutathione, in Testis (PMID 33722738)
- betulin results in increased glutathione transferase activity, in Testis (PMID 33722738)
- betulin results in decreased lactate dehydrogenase activity, in Testis, Intracellular Space (PMID 33722738)
- betulin affects lactate metabolic process, in Testis, Intracellular Space (PMID 33722738)
- [betulin affects lactate metabolic process] which results in decreased abundance of Lactic Acid, in Testis, Intracellular Space (PMID 33722738)
- betulin affects reactive oxygen species metabolic process, in Testis (PMID 33722738)
- [betulin affects reactive oxygen species metabolic process] which results in increased abundance of Reactive Oxygen Species, in Testis (PMID 33722738)
- betulin results in decreased superoxide dismutase activity, in Testis (PMID 33722738)
